CDP-4-dehydro-3,6-dideoxy-D-glucose epimer (cpd17471) in ModelSEED biochemistry

formula C15H21N3O14P2, charge -2; SMILES C[C@@H]1O[C@H](OP(=O)([O-])OP(=O)([O-])OC[C@H]2O[C@@H](n3ccc(N)nc3=O)[C@H](O)[C@@H]2O)[C@H](O)CC1=O; InChIKey DATWFRMXXZBEPM-SGLIKCFUSA-L

Synonyms: CDP-3,6-dideoxy-D-glycero-4-hexulose; CDP-4-dehydro-3,6-dideoxy-beta-L-mannose

KEGG C17326; MetaCyc CPD-9756

Formed in:
- CDP-4-dehydro-3,6-dideoxy-D-glucose <=> CDP-4-dehydro-3,6-dideoxy-D-glucose epimer (rxn14203, EC 5.1.3.-, 5.1.3.M5)
Consumed in:
- NADH + H+ + CDP-4-dehydro-3,6-dideoxy-D-glucose epimer <=> NAD + CDP-ascarylose (rxn14262, EC 1.1.1.-)
- NADPH + H+ + CDP-4-dehydro-3,6-dideoxy-D-glucose epimer <=> NADP + CDP-ascarylose (rxn14378, EC 1.1.1.-)
- H+ + CDP-4-dehydro-3,6-dideoxy-D-glucose epimer + NADH-P-OR-NOP <=> CDP-ascarylose + NAD-P-OR-NOP (rxn25405, EC 1.1.1.M47)